Pathway: urea degradation
Organism: Bradyrhizobium sp. (strain ORS 278)

Class: Nitrogen metabolism

Sub-pathway: CO(2) and NH(3) from urea (urease route)
Step 1 of 1: Urease subunit beta, gene ureB (BRADO1038), UniProt A4YM26, EC 3.5.1.5
  urea + 2 H2O + H(+) = hydrogencarbonate + 2 NH4(+) [RHEA:20557]
  Location: Cytoplasm
  Evidence for the pathway: by sequence model
